Data on one enzyme class from the literature (BRENDA)
Reaction: 16alpha-hydroxyprogesterone = 16,17-didehydroprogesterone + H2O

Natural substrates and products:
- 16alpha-hydroxyprogesterone -> ? (inducible enzyme); Eubacterium sp., Eubacterium sp. 144 [Glass 1984a]

Substrates and products:
- 16-dehydroprogesterone + H2O -> 16alpha-hydroxyprogesterone (pyruvate or sodium dithionite serve as electron donors, both reactions require methylviologen as electron carrier); Eubacterium sp., Eubacterium sp. 144 [Watkins 1991a]
- 16alpha-Hydroxypregnanolone -> Iso-pregnanolone; Eubacterium sp., Eubacterium sp. 144 [Winter 1982]
- 16alpha-hydroxypregnenolone -> 16-dehydropregnenolone + H2O; Eubacterium sp., Eubacterium sp. 144 [Glass 1984b, Glass 1985a]
- 16alpha-Hydroxypregnenolone -> ?; Eubacterium sp., Eubacterium sp. 144 [Glass 1985a]
- 16alpha-Hydroxypregnenolone -> ? (activity is slight less than with 16alpha-hydroxyprogesterone); Eubacterium sp., Eubacterium sp. 144 [Glass 1984b]
- 16alpha-hydroxyprogesterone -> 16,17-didehydroprogesterone + H2O; Eubacterium sp., Eubacterium sp. 144 [Winter 1982]
- 16alpha-hydroxyprogesterone -> 16,17-didehydroprogesterone + H2O (pyruvate or Na dithionite serve as electron donor and both reactions require methyl viologen as an electron carrier); Eubacterium sp., Eubacterium sp. 144 [Watkins 1991b]
- 16alpha-Hydroxyprogesterone -> 16-Dehydroprogesterone; Eubacterium sp., Eubacterium sp. 144 [Glass 1984a, Winter 1982, Glass 1985a]
- 16alpha-Hydroxyprogesterone -> 16-Dehydroprogesterone (in the reverse reaction the enzyme is only 15% as active as in the forward reaction); Eubacterium sp., Eubacterium sp. 144 [Glass 1984b]
- 16alpha-Hydroxyprogesterone -> 16-Dehydroprogesterone (r); Eubacterium sp., Eubacterium sp. 144 [Glass 1984b]
- 16alpha-hydroxyprogesterone -> 16dehydroprogesterone + H2O; Eubacterium sp., Eubacterium sp. 144 [Glass 1985a]
- 16alpha-hydroxyprogesterone -> ?; Eubacterium sp., Eubacterium sp. 144 [Glass 1984a]
- 16alpha-hydroxyprogesterone <=> 16,17-didehydroprogesterone + H2O; Eubacterium sp., Eubacterium sp. 144 [Glass 1985b]
- 16alpha-hydroxyprogesterone <=> DELTA16-progesterone + H2O (in the hydration direction the enzyme is only 15% as active as in the dehdyration direction); Eubacterium sp. [Glass 1984b]
- DELTA16-Progesterone -> ?; Eubacterium sp., Eubacterium sp. 144 [Glass 1984b]

Activators (+):
- methanol (active at 15-30% v/v methanol with an optimal concentration of 25%); Eubacterium sp. [Glass 1984b]
- SDS (0.05%, about 7fold stimulation); Eubacterium sp. [Glass 1985a]
- SDS (0.1%, stimulates); Eubacterium sp. [Glass 1985a]

Inhibitors (-):
- not inhibited by inhibitors of electron transport reactions or metal chelators; Eubacterium sp. [Watkins 1991a]
- 16-Ketoprogesterone (competitive with respect to 16alpha-hydroxypregnenolone and 16alpha-hydroxyprogesterone); Eubacterium sp. [Glass 1985a]
- 16alpha-hydroxypregnenolone (substrate inhibition at high concentrations); Eubacterium sp. [Glass 1985a]
- butanol; Eubacterium sp. [Glass 1984b]
- cetyltrimethylammonium bromide (no inhibition by NaBr); Eubacterium sp. [Glass 1985a]
- HgCl2 (0.1 mM, 87% inhibition); Eubacterium sp. [Glass 1984b]
- iodoacetic acid (slight); Eubacterium sp. [Glass 1984b]
- Isopropanol; Eubacterium sp. [Glass 1984b]
- n-butanol; Eubacterium sp. [Glass 1984b]
- n-Propanol; Eubacterium sp. [Glass 1984b]
- NEM (slight); Eubacterium sp. [Glass 1984b]
- PCMB (0.5 mM, 50% inhibition); Eubacterium sp. [Glass 1984b]
- Propanol; Eubacterium sp. [Glass 1984b]
- rifampicin; Eubacterium sp. [Glass 1984a]
- Rifampin (i.e. rifampicin); Eubacterium sp. [Glass 1984a]
- sulfhydryl reagent; Eubacterium sp. [Watkins 1991a]
- sulfhydryl reagents; Eubacterium sp. [Watkins 1991b]
- Tris-HCl (at pH above 7); Eubacterium sp. [Watkins 1991a]
- Tris-HCl (at pH above 7.0); Eubacterium sp. [Watkins 1991b]

Ki:
- 0.08 mM for 16-Ketoprogesterone (pH 6.8, reaction with 16alpha-hydroxyprogesterone); Eubacterium sp. [Glass 1985a]
- 0.18 mM for 16-Ketoprogesterone (pH 6.8, reaction with 16alpha-hydroxypregnenolone); Eubacterium sp. [Glass 1985a]

KM:
- 0.25 mM for 16alpha-hydroxypregnenolone; Eubacterium sp. [Glass 1985a]
- 0.52 mM for 16alpha-hydroxyprogesterone; Eubacterium sp. [Glass 1985a]
- 0.52 mM for 16alpha-hydroxyprogesterone (pH 6.8); Eubacterium sp. [Glass 1985a]
- 0.56 mM for 16alpha-hydroxyprogesterone; Eubacterium sp. [Glass 1984b]
- 0.56 mM for 16alpha-hydroxyprogesterone (pH 6.8, 37°C); Eubacterium sp. [Glass 1984b]

Specific activity:
- 0.7 µmol/min/mg; Eubacterium sp. [Glass 1985a]
- 0.7094 µmol/min/mg; Eubacterium sp. [Glass 1985a]

Localisation:
- cytoplasm (40% activity in cytoplasmic, 20% in membrane fractions of crude cell extract); Eubacterium sp. [Watkins 1991a]
- cytoplasm (40% of the activity); Eubacterium sp. [Watkins 1991b]
- membrane (20% of the activity); Eubacterium sp. [Watkins 1991b]
- membrane (40% activity in cytoplasmic, 20% in membrane fractions of crude cell extract); Eubacterium sp. [Watkins 1991a]

Subunits:
- x * 42400, SDS-PAGE; Eubacterium sp. [Glass 1985a]
- octamer (8 * 42400, the enzyme is functional as tetramer and as octamer, SDS-PAGE); Eubacterium sp. [Glass 1985a]
- tetramer (4 * 42400, the enzyme is functional as tetramer and as octamer, SDS-PAGE); Eubacterium sp. [Glass 1985a]

Molecular weight:
- 181000 Da (active in two molecular weight forms, gel filtration); Eubacterium sp. [Glass 1985a]
- 181000 Da (tetrameric form, gel filtration); Eubacterium sp. [Glass 1985a]
- 285000 Da (gel filtration); Eubacterium sp. [Glass 1984b]
- 326000 Da (active in two molecular weight forms, gel filtration); Eubacterium sp. [Glass 1985a]
- 326000 Da (octameric form, gel filtration); Eubacterium sp. [Glass 1985a]
- 42400 Da (4 * 42400, the enzyme is functional as tetramer and as octamer, SDS-PAGE); Eubacterium sp. [Glass 1985a]
- 42400 Da (8 * 42400, the enzyme is functional as tetramer and as octamer, SDS-PAGE); Eubacterium sp. [Glass 1985a]
- 42400 Da (x * 42400, SDS-PAGE); Eubacterium sp. [Glass 1985a]

pH optimum:
- 5-8.5 (activity is unaffected by pH in potassium phosphate buffer over the range pH 5.0-8.5); Eubacterium sp. [Watkins 1991b]
- 5.8-8 (the enzyme exhibits a broad pH range without a distinct pH-optimum); Eubacterium sp. [Glass 1984b]

pH range:
- 5-8.5 (enzyme activity is not affected over this range in potassium phosphate buffer, but is inhibited by Tris-HCl buffer at pH above 7.0); Eubacterium sp. [Watkins 1991a]
- 5.8-8 (broad pH-range without a distinct pH-optimum); Eubacterium sp. [Glass 1984b]
- 5.8-8 (the enzyme exhibits a broad pH range without a distinct pH-optimum. Above pH 8.5 the activity decreases and is undetectable at pH 10.0); Eubacterium sp. [Glass 1984b]

Temperature optimum:
- 40-45 °C; Eubacterium sp. [Glass 1984b]

Temperature range:
- 35-50 °C (35°C: about 65% of maximal activity, 50°C: about 40% of maximal activity); Eubacterium sp. [Glass 1984b]

Thermal stability:
- 60 °C (10 min, stable); Eubacterium sp. [Glass 1984b]
- 65 °C (10 min, 70% inactivation); Eubacterium sp. [Glass 1984b]
- 65 °C (6 min, 70% loss of activity); Eubacterium sp. [Glass 1984b]

Organic solvents:
- Methanol (high tolerance to); Eubacterium sp. [Glass 1984b]

Enzyme: EC 4.2.1.98: 16alpha-hydroxyprogesterone dehydratase.
Class: Lyases > Carbon-oxygen lyases > Hydro-lyases
Synonyms: Hydroxyprogesterone dehydroxylase, Dehydroxylase, hydroxy steroid 16alpha, 16alpha-Hydroxyprogesterone dehydroxylase, 16-dehydroprogesterone reductase, reductase, 16-dehydroprogesterone, 16alpha-dehydroxylase, dehydroxylase, hydroxy steroid 16alpha-
Protein:
- Eubacterium sp., Eubacterium sp. 144 [Glass 1984a, Winter 1982, Glass 1984b, Glass 1985a, Watkins 1991a, Glass 1985b, Watkins 1991b]
Names used:
- 16-dehydroprogesterone reductase; Eubacterium sp. [Glass 1984a]
- 16alpha-dehydroxylase; Eubacterium sp. [Glass 1984a]
- 16alpha-Hydroxyprogesterone dehydroxylase; Eubacterium sp. [Glass 1984a]
- Dehydroxylase, hydroxy steroid 16alpha; Eubacterium sp. [Glass 1984a]
- dehydroxylase, hydroxy steroid 16alpha-; Eubacterium sp. [Glass 1984a]
- Hydroxyprogesterone dehydroxylase; Eubacterium sp. [Glass 1984a]
- reductase, 16-dehydroprogesterone; Eubacterium sp. [Glass 1984a]

References:
[Glass 1984a] Glass, T.L.; Burley, C.Z. Biotransformation of 16-dehydroprogesterone by the intestinal anaerobic bacterium, Eubacterium sp. 144 (1984), J. Steroid Biochem., 21, 65-72.
[Winter 1982] Winter, J.; O'Rourke, S.; Bokkenheuser, V.D.; Hylemon, P.B.; Glass, T.L. 16alpha-Dehydration of corticoids by bacteria isolated from rat fecal flora (1982), J. Steroid Biochem., 16, 231-237.
[Glass 1984b] Glass, T.L.; Lamppa, R.S.; Hylemon, P.B. Characterization of 16alpha-hydroxyprohgesterone dehydroxylase in cell extracts of the intestinal anaerobic bacterium Eubacterium sp. 144 (1984), Biochim. Biophys. Acta, 792, 59-64.
[Glass 1985a] Glass, T.L.; Lamppa, R.S. Purification and properties of 16alpha-hydroxyprogesterone dehydroxylase from Eubacterium sp. Strain 144 (1985), Biochim. Biophys. Acta, 837, 103-110.
[Watkins 1991a] Watkins, W.E.; Glass, T.L. Characteristics of 16-dehydroprogesterone reductase in cell extracts of the intestinal anaerobe, Eubacterium sp. strain 144 (1991), J. Steroid Biochem. Mol. Biol., 38, 257-263.
[Glass 1985b] Glass, T.L.; Burley, C.Z. Stimulation of 16-dehydroprogesterone and progesterone reductases of Eubacterium sp. strain 144 by hemin and hydrogen or pyruvate (1985), Appl. Environ. Microbiol., 49, 1146-1153.
[Watkins 1991b] Watkins, W.E.; Glass, T.L. Characteristics of 16-dehydroprogesterone reductase in cell extracts of the intestinal anaerobe, Eubacterium sp. strain 144 (1991), J. Steroid Biochem., 38, 257-263.